L-lysine biosynthesis via DAP pathway in Fervidobacterium nodosum (strain ATCC 35602 / DSM 5306 / Rt17-B1)

Class: Amino-acid biosynthesis

Sub-pathway: (S)-tetrahydrodipicolinate from L-aspartate
Step 3 of 4: 4-hydroxy-tetrahydrodipicolinate synthase, gene dapA (Fnod_0072), UniProt A7HJ56, EC 4.3.3.7
  L-aspartate 4-semialdehyde + pyruvate = (2S,4S)-4-hydroxy-2,3,4,5-tetrahydrodipicolinate + H2O + H(+) [RHEA:34171]
  Location: Cytoplasm
  Function: Catalyzes the condensation of (S)-aspartate-beta-semialdehyde [(S)-ASA] and pyruvate to 4-hydroxy-tetrahydrodipicolinate (HTPA).
  Evidence for the pathway: by sequence model

Sub-pathway: LL-2,6-diaminopimelate from (S)-tetrahydrodipicolinate (acetylase route)
Step 1 of 3: 2,3,4,5-tetrahydropyridine-2,6-dicarboxylate N-acetyltransferase, gene dapH (Fnod_0074), UniProt A7HJ58, EC 2.3.1.89
  (S)-2,3,4,5-tetrahydrodipicolinate + acetyl-CoA + H2O = L-2-acetamido-6-oxoheptanedioate + CoA [RHEA:13085]
  Function: Catalyzes the transfer of an acetyl group from acetyl-CoA to tetrahydrodipicolinate.
  Evidence for the pathway: by sequence model
